# AsmA family protein
KEGG ortholog K07290
Symbol: yhjG

## Functional classification
* KEGG Orthology (KO) > Not Included in Pathway or Brite > Unclassified: signaling and cellular processes > Structural proteins

## Genes in model organisms
* Escherichia coli K-12 MG1655: yhjG
* Pseudomonas aeruginosa PAO1: PA4879

## Cross-references
* COG: COG2982
* TC: 9.B.121
